Model for MyD88 inhibition alone or in combination with cisplatin in Ras-dependent cells
MyD88 in DNA Repair and Cancer Cell Resistance to Genotoxic Drugs. Alain Kfoury, et al. J Natl Cancer Inst. 2013 Jul 3;105(13):937-946. PMC3699436, F6

Model for MyD88 inhibition alone or in combination with cisplatin in Ras-dependent cells. A) Ras pathway optimal activation in presence of MyD88 induces DNA repair enzyme ERCC1, enabling efficient DNA repair mechanisms in cancer cells. B) Absence of MyD88 leads to the inactivation of the canonical Ras/Erk pathway, therefore decreasing the expression of DNA repair enzyme ERCC1 and reducing cellular DNA repair abilities, leading to an accumulation of DNA damage and activating the apoptotic program via p53. C) Combining MyD88 inhibition with cisplatin enhances DNA damage accumulation and increases cell death.
